ANKRD13D (ankyrin repeat domain 13 family, member D)
Signalling relations curated in SPIKE. Organism: Homo sapiens.

- Upstream: MYC inhibits (-) ANKRD13D by transcription regulation. MYC putative target genes [Zeller 2006, PMID 17093053]
- Interacts with: UBQLN4 (Y2H) [PMID 16713569, 17145710]